plata_orig_xml (BioModels MODEL2408040005): Lipids UtilizationPhospholipids
Organism: an unnamed organism
116 reactions and 30 genes.

reaction | equation | compartment | EC | gene rule | PMID
G3PD1ir[ap]: glycerol-3-phosphate dehydrogenase (NAD+) | Dihydroxyacetone_phosphate + H + Nicotinamide adenine dinucleotide reduced -> Glycerol 3 phosphate + NAD+ | apicoplast | 1.1.1.8 | PF11_0157 | -
G3PAT120[ap]: glycerol-3-phosphate O-acyltransferase | Dodecanoyl ACP n C120ACP + Glycerol 3 phosphate -> 1 dodecanoyl sn glycerol 3 phosphate + acyl carrier protein | apicoplast | 2.3.1.15 | (PF13_0100) or (PFL0620c) | -
AGPAT120[ap]: 1-acylglycerol-3-phosphate O-acyltransferase | 1 dodecanoyl sn glycerol 3 phosphate + Dodecanoyl ACP n C120ACP -> acyl carrier protein + 1 2 didodecanoyl sn glycerol 3 phosphate | apicoplast | 2.3.1.51 | PF14_0421 | -
G3PAT140[ap]: glycerol-3-phosphate O-acyltransferase | Glycerol 3 phosphate + Myristoyl ACP n C140ACP -> 1 tetradecanoyl sn glycerol 3 phosphate + acyl carrier protein | apicoplast | 2.3.1.15 | (PF13_0100) or (PFL0620c) | -
AGPAT140[ap]: 1-acylglycerol-3-phosphate O-acyltransferase | 1 tetradecanoyl sn glycerol 3 phosphate + Myristoyl ACP n C140ACP -> acyl carrier protein + 1 2 ditetradecanoyl sn glycerol 3 phosphate | apicoplast | 2.3.1.51 | PF14_0421 | -
G3PAT141[ap]: glycerol-3-phosphate O-acyltransferase | Glycerol 3 phosphate + cis tetradec 7 enoyl acyl carrier protein n C141 -> 1 tetradec 7 enoyl sn glycerol 3 phosphate + acyl carrier protein | apicoplast | 2.3.1.15 | (PF13_0100) or (PFL0620c) | -
AGPAT141[ap]: 1-acylglycerol-3-phosphate O-acyltransferase | 1 tetradec 7 enoyl sn glycerol 3 phosphate + cis tetradec 7 enoyl acyl carrier protein n C141 -> acyl carrier protein + 1 2 ditetradec 7 enoyl sn glycerol 3 phosphate | apicoplast | 2.3.1.51 | PF14_0421 | -
G3PAT160[ap]: glycerol-3-phosphate O-acyltransferase | Glycerol 3 phosphate + Palmitoyl ACP n C160ACP -> 1 hexadecanoyl sn glycerol 3 phosphate + acyl carrier protein | apicoplast | 2.3.1.15 | (PF13_0100) or (PFL0620c) | -
AGPAT160[ap]: 1-acylglycerol-3-phosphate O-acyltransferase | 1 hexadecanoyl sn glycerol 3 phosphate + Palmitoyl ACP n C160ACP -> acyl carrier protein + 1 2 dihexadecanoyl sn glycerol 3 phosphate | apicoplast | 2.3.1.51 | PF14_0421 | -
G3PAT161[ap]: glycerol-3-phosphate O-acyltransferase | Glycerol 3 phosphate + cis hexadec 9 enoyl acyl carrier protein n C161 -> 1 hexadec 9 enoyl sn glycerol 3 phosphate + acyl carrier protein | apicoplast | 2.3.1.15 | (PF13_0100) or (PFL0620c) | -
AGPAT161[ap]: 1-acylglycerol-3-phosphate O-acyltransferase | 1 hexadec 9 enoyl sn glycerol 3 phosphate + cis hexadec 9 enoyl acyl carrier protein n C161 -> acyl carrier protein + 1 2 dihexadec 9 enoyl sn glycerol 3 phosphate | apicoplast | 2.3.1.51 | PF14_0421 | -
G3PAT180[ap]: glycerol-3-phosphate O-acyltransferase | Glycerol 3 phosphate + Octadecanoyl ACP n C180ACP -> 1 octadecanoyl sn glycerol 3 phosphate + acyl carrier protein | apicoplast | 2.3.1.15 | (PF13_0100) or (PFL0620c) | -
AGPAT180[ap]: 1-acylglycerol-3-phosphate O-acyltransferase | 1 octadecanoyl sn glycerol 3 phosphate + Octadecanoyl ACP n C180ACP -> acyl carrier protein + 1 2 dioctadecanoyl sn glycerol 3 phosphate | apicoplast | 2.3.1.51 | PF14_0421 | -
G3PAT181[ap]: glycerol-3-phosphate O-acyltransferase | Glycerol 3 phosphate + cis octadec 11 enoyl acyl carrier protein n C181 -> 1 octadec 11 enoyl sn glycerol 3 phosphate + acyl carrier protein | apicoplast | 2.3.1.15 | (PF13_0100) or (PFL0620c) | -
AGPAT181[ap]: 1-acylglycerol-3-phosphate O-acyltransferase | 1 octadec 11 enoyl sn glycerol 3 phosphate + cis octadec 11 enoyl acyl carrier protein n C181 -> acyl carrier protein + 1 2 dioctadec 11 enoyl sn glycerol 3 phosphate | apicoplast | 2.3.1.51 | PF14_0421 | -
DAGK120: diacylglycerol kinase | 1 2 Diacyl sn glycerol didodecanoyl n C120 + ATP -> ADP + H + 1 2 didodecanoyl sn glycerol 3 phosphate | cytoplasm | 2.7.1.107 | (PF14_0681) or (PFI1485c) | -
PLIPA2A120pp: phospholipase A2 | H2O + 1 2 didodecanoyl sn glycerol 3 phosphate -> 1 dodecanoyl sn glycerol 3 phosphate + Dodecanoate n C120 + H | cytoplasm | 3.1.1.4 | PFB0410c | -
LPLIPAL1A120pp: lysophospholipase | 1 dodecanoyl sn glycerol 3 phosphate + H2O -> Dodecanoate n C120 + Glycerol 3 phosphate + H | cytoplasm | 3.1.1.5 | (PF07_0005) or (PF07_0040) or (PF10_0379) or (PF14_0017) or (PF14_0737) or (PF14_0738) | -
DAGK140: diacylglycerol kinase | 1 2 Diacyl sn glycerol ditetradecanoyl n C140 + ATP -> ADP + H + 1 2 ditetradecanoyl sn glycerol 3 phosphate | cytoplasm | 2.7.1.107 | (PF14_0681) or (PFI1485c) | -
PLIPA2A140pp: phospholipase A2 | H2O + 1 2 ditetradecanoyl sn glycerol 3 phosphate -> 1 tetradecanoyl sn glycerol 3 phosphate + H + tetradecanoate n C140 | cytoplasm | 3.1.1.4 | PFB0410c | -
LPLIPAL1A140pp: lysophospholipase | 1 tetradecanoyl sn glycerol 3 phosphate + H2O -> Glycerol 3 phosphate + H + tetradecanoate n C140 | cytoplasm | 3.1.1.5 | (PF07_0005) or (PF07_0040) or (PF10_0379) or (PF14_0017) or (PF14_0737) or (PF14_0738) | -
DAGK141: diacylglycerol kinase | 1 2 Diacyl sn glycerol ditetradec 7 enoyl n C141 + ATP -> ADP + H + 1 2 ditetradec 7 enoyl sn glycerol 3 phosphate | cytoplasm | 2.7.1.107 | (PF14_0681) or (PFI1485c) | -
PLIPA2A141pp: phospholipase A2 | H2O + 1 2 ditetradec 7 enoyl sn glycerol 3 phosphate -> 1 tetradec 7 enoyl sn glycerol 3 phosphate + H + tetradecenoate n C141 | cytoplasm | 3.1.1.4 | PFB0410c | -
LPLIPAL1A141pp: lysophospholipase | 1 tetradec 7 enoyl sn glycerol 3 phosphate + H2O -> Glycerol 3 phosphate + H + tetradecenoate n C141 | cytoplasm | 3.1.1.5 | (PF07_0005) or (PF07_0040) or (PF10_0379) or (PF14_0017) or (PF14_0737) or (PF14_0738) | -
DAGK160: diacylglycerol kinase | 1 2 Diacyl sn glycerol dihexadecanoyl n C160 + ATP -> ADP + H + 1 2 dihexadecanoyl sn glycerol 3 phosphate | cytoplasm | 2.7.1.107 | (PF14_0681) or (PFI1485c) | -
PLIPA2A160pp: phospholipase A2 | H2O + 1 2 dihexadecanoyl sn glycerol 3 phosphate -> 1 hexadecanoyl sn glycerol 3 phosphate + H + Hexadecanoate n C160 | cytoplasm | 3.1.1.4 | PFB0410c | -
LPLIPAL1A160pp: lysophospholipase | 1 hexadecanoyl sn glycerol 3 phosphate + H2O -> Glycerol 3 phosphate + H + Hexadecanoate n C160 | cytoplasm | 3.1.1.5 | (PF07_0005) or (PF07_0040) or (PF10_0379) or (PF14_0017) or (PF14_0737) or (PF14_0738) | -
DAGK161: diacylglycerol kinase | 1 2 Diacyl sn glycerol dihexadec 9 enoyl n C161 + ATP -> ADP + H + 1 2 dihexadec 9 enoyl sn glycerol 3 phosphate | cytoplasm | 2.7.1.107 | (PF14_0681) or (PFI1485c) | -
PLIPA2A161pp: phospholipase A2 | H2O + 1 2 dihexadec 9 enoyl sn glycerol 3 phosphate -> 1 hexadec 9 enoyl sn glycerol 3 phosphate + H + Hexadecenoate n C161 | cytoplasm | 3.1.1.4 | PFB0410c | -
LPLIPAL1A161pp: lysophospholipase | 1 hexadec 9 enoyl sn glycerol 3 phosphate + H2O -> Glycerol 3 phosphate + H + Hexadecenoate n C161 | cytoplasm | 3.1.1.5 | (PF07_0005) or (PF07_0040) or (PF10_0379) or (PF14_0017) or (PF14_0737) or (PF14_0738) | -
DAGK180: diacylglycerol kinase | 1 2 Diacyl sn glycerol dioctadecanoyl n C180 + ATP -> ADP + H + 1 2 dioctadecanoyl sn glycerol 3 phosphate | cytoplasm | 2.7.1.107 | (PF14_0681) or (PFI1485c) | -
PLIPA2A180pp: phospholipase A2 | H2O + 1 2 dioctadecanoyl sn glycerol 3 phosphate -> 1 octadecanoyl sn glycerol 3 phosphate + H + octadecanoate n C180 | cytoplasm | 3.1.1.4 | PFB0410c | -
LPLIPAL1A180pp: lysophospholipase | 1 octadecanoyl sn glycerol 3 phosphate + H2O -> Glycerol 3 phosphate + H + octadecanoate n C180 | cytoplasm | 3.1.1.5 | (PF07_0005) or (PF07_0040) or (PF10_0379) or (PF14_0017) or (PF14_0737) or (PF14_0738) | -
DAGK181: diacylglycerol kinase | 1 2 Diacyl sn glycerol dioctadec 11 enoyl n C181 + ATP -> ADP + H + 1 2 dioctadec 11 enoyl sn glycerol 3 phosphate | cytoplasm | 2.7.1.107 | (PF14_0681) or (PFI1485c) | -
PLIPA2A181pp: phospholipase A2 | H2O + 1 2 dioctadec 11 enoyl sn glycerol 3 phosphate -> 1 octadec 11 enoyl sn glycerol 3 phosphate + H + octadecenoate n C181 | cytoplasm | 3.1.1.4 | PFB0410c | -
LPLIPAL1A181pp: lysophospholipase | 1 octadec 11 enoyl sn glycerol 3 phosphate + H2O -> Glycerol 3 phosphate + H + octadecenoate n C181 | cytoplasm | 3.1.1.5 | (PF07_0005) or (PF07_0040) or (PF10_0379) or (PF14_0017) or (PF14_0737) or (PF14_0738) | -
LPLIPAL2A120: lysophospholipase | 2 dodecanoyl sn glycerol 3 phosphate + H2O -> Dodecanoate n C120 + Glycerol 3 phosphate + 2 H | cytoplasm | 3.1.1.5 | (PF07_0005) or (PF07_0040) or (PF10_0379) or (PF14_0017) or (PF14_0737) or (PF14_0738) | -
LPLIPAL2A140: lysophospholipase | 2 tetradecanoyl sn glycerol 3 phosphate + H2O -> Glycerol 3 phosphate + 2 H + tetradecanoate n C140 | cytoplasm | 3.1.1.5 | (PF07_0005) or (PF07_0040) or (PF10_0379) or (PF14_0017) or (PF14_0737) or (PF14_0738) | -
LPLIPAL2A141: lysophospholipase | 2 tetradec 7 enoyl sn glycerol 3 phosphate + H2O -> Glycerol 3 phosphate + 2 H + tetradecenoate n C141 | cytoplasm | 3.1.1.5 | (PF07_0005) or (PF07_0040) or (PF10_0379) or (PF14_0017) or (PF14_0737) or (PF14_0738) | -
LPLIPAL2A160: lysophospholipase | 2 hexadecanoyl sn glycerol 3 phosphate + H2O -> Glycerol 3 phosphate + 2 H + Hexadecanoate n C160 | cytoplasm | 3.1.1.5 | (PF07_0005) or (PF07_0040) or (PF10_0379) or (PF14_0017) or (PF14_0737) or (PF14_0738) | -
LPLIPAL2A161: lysophospholipase | 2 hexadec 9 enoyl sn glycerol 3 phosphate + H2O -> Glycerol 3 phosphate + 2 H + Hexadecenoate n C161 | cytoplasm | 3.1.1.5 | (PF07_0005) or (PF07_0040) or (PF10_0379) or (PF14_0017) or (PF14_0737) or (PF14_0738) | -
LPLIPAL2A180: lysophospholipase | 2 octadecanoyl sn glycerol 3 phosphate + H2O -> Glycerol 3 phosphate + 2 H + octadecanoate n C180 | cytoplasm | 3.1.1.5 | (PF07_0005) or (PF07_0040) or (PF10_0379) or (PF14_0017) or (PF14_0737) or (PF14_0738) | -
LPLIPAL2A181: lysophospholipase | 2 octadec 11 enoyl sn glycerol 3 phosphate + H2O -> Glycerol 3 phosphate + 2 H + octadecenoate n C181 | cytoplasm | 3.1.1.5 | (PF07_0005) or (PF07_0040) or (PF10_0379) or (PF14_0017) or (PF14_0737) or (PF14_0738) | -
LPLIPAL2E120: lysophospholipase | 2 Acyl sn glycero 3 phosphoethanolamine n C120 + H2O -> Dodecanoate n C120 + sn Glycero 3 phosphoethanolamine + H | cytoplasm | 3.1.1.5 | (PF07_0005) or (PF07_0040) or (PF10_0379) or (PF14_0017) or (PF14_0737) or (PF14_0738) | -
LPLIPAL2E140: lysophospholipase | 2 Acyl sn glycero 3 phosphoethanolamine n C140 + H2O -> sn Glycero 3 phosphoethanolamine + H + tetradecanoate n C140 | cytoplasm | 3.1.1.5 | (PF07_0005) or (PF07_0040) or (PF10_0379) or (PF14_0017) or (PF14_0737) or (PF14_0738) | -
LPLIPAL2E141: lysophospholipase | 2 Acyl sn glycero 3 phosphoethanolamine n C141 + H2O -> sn Glycero 3 phosphoethanolamine + H + tetradecenoate n C141 | cytoplasm | 3.1.1.5 | (PF07_0005) or (PF07_0040) or (PF10_0379) or (PF14_0017) or (PF14_0737) or (PF14_0738) | -
LPLIPAL2E160: lysophospholipase | 2 Acyl sn glycero 3 phosphoethanolamine n C160 + H2O -> sn Glycero 3 phosphoethanolamine + H + Hexadecanoate n C160 | cytoplasm | 3.1.1.5 | (PF07_0005) or (PF07_0040) or (PF10_0379) or (PF14_0017) or (PF14_0737) or (PF14_0738) | -
LPLIPAL2E161: lysophospholipase | 2 Acyl sn glycero 3 phosphoethanolamine n C161 + H2O -> sn Glycero 3 phosphoethanolamine + H + Hexadecenoate n C161 | cytoplasm | 3.1.1.5 | (PF07_0005) or (PF07_0040) or (PF10_0379) or (PF14_0017) or (PF14_0737) or (PF14_0738) | -
LPLIPAL2E180: lysophospholipase | 2 Acyl sn glycero 3 phosphoethanolamine n C180 + H2O -> sn Glycero 3 phosphoethanolamine + H + octadecanoate n C180 | cytoplasm | 3.1.1.5 | (PF07_0005) or (PF07_0040) or (PF10_0379) or (PF14_0017) or (PF14_0737) or (PF14_0738) | -
LPLIPAL2E181: lysophospholipase | 2 Acyl sn glycero 3 phosphoethanolamine n C181 + H2O -> sn Glycero 3 phosphoethanolamine + H + octadecenoate n C181 | cytoplasm | 3.1.1.5 | (PF07_0005) or (PF07_0040) or (PF10_0379) or (PF14_0017) or (PF14_0737) or (PF14_0738) | -
LPLIPAL2G120: lysophospholipase | 2 Acyl sn glycero 3 phosphoglycerol n C120 + H2O -> Dodecanoate n C120 + Glycerophosphoglycerol + H | cytoplasm | 3.1.1.5 | (PF07_0005) or (PF07_0040) or (PF10_0379) or (PF14_0017) or (PF14_0737) or (PF14_0738) | -
LPLIPAL2G140: lysophospholipase | 2 Acyl sn glycero 3 phosphoglycerol n C140 + H2O -> Glycerophosphoglycerol + H + tetradecanoate n C140 | cytoplasm | 3.1.1.5 | (PF07_0005) or (PF07_0040) or (PF10_0379) or (PF14_0017) or (PF14_0737) or (PF14_0738) | -
LPLIPAL2G141: lysophospholipase | 2 Acyl sn glycero 3 phosphoglycerol n C141 + H2O -> Glycerophosphoglycerol + H + tetradecenoate n C141 | cytoplasm | 3.1.1.5 | (PF07_0005) or (PF07_0040) or (PF10_0379) or (PF14_0017) or (PF14_0737) or (PF14_0738) | -
LPLIPAL2G160: lysophospholipase | 2 Acyl sn glycero 3 phosphoglycerol n C160 + H2O -> Glycerophosphoglycerol + H + Hexadecanoate n C160 | cytoplasm | 3.1.1.5 | (PF07_0005) or (PF07_0040) or (PF10_0379) or (PF14_0017) or (PF14_0737) or (PF14_0738) | -
LPLIPAL2G161: lysophospholipase | 2 Acyl sn glycero 3 phosphoglycerol n C161 + H2O -> Glycerophosphoglycerol + H + Hexadecenoate n C161 | cytoplasm | 3.1.1.5 | (PF07_0005) or (PF07_0040) or (PF10_0379) or (PF14_0017) or (PF14_0737) or (PF14_0738) | -
LPLIPAL2G180: lysophospholipase | 2 Acyl sn glycero 3 phosphoglycerol n C180 + H2O -> Glycerophosphoglycerol + H + octadecanoate n C180 | cytoplasm | 3.1.1.5 | (PF07_0005) or (PF07_0040) or (PF10_0379) or (PF14_0017) or (PF14_0737) or (PF14_0738) | -
LPLIPAL2G181: lysophospholipase | 2 Acyl sn glycero 3 phosphoglycerol n C181 + H2O -> Glycerophosphoglycerol + H + octadecenoate n C181 | cytoplasm | 3.1.1.5 | (PF07_0005) or (PF07_0040) or (PF10_0379) or (PF14_0017) or (PF14_0737) or (PF14_0738) | -
PIPLC: phospholipase C | H2O + phosphatidylinositol -> diacylglycerol + H + 1D myo Inositol 1 phosphate | cytoplasm | 3.1.4.3 | PF10_0132 | -
PLIPA2E120pp: phospholipase A2 | H2O + phosphatidylethanolamine didodecanoyl n C120 -> 1 Acyl sn glycero 3 phosphoethanolamine n C120 + Dodecanoate n C120 + H | cytoplasm | 3.1.1.4 | PFB0410c | -
LPLIPAL1E120pp: lysophospholipase | 1 Acyl sn glycero 3 phosphoethanolamine n C120 + H2O -> Dodecanoate n C120 + sn Glycero 3 phosphoethanolamine + H | cytoplasm | 3.1.1.5 | (PF07_0005) or (PF07_0040) or (PF10_0379) or (PF14_0017) or (PF14_0737) or (PF14_0738) | -
PLIPA2E140pp: phospholipase A2 | H2O + phosphatidylethanolamine ditetradecanoyl n C140 -> 1 Acyl sn glycero 3 phosphoethanolamine n C140 + H + tetradecanoate n C140 | cytoplasm | 3.1.1.4 | PFB0410c | -
LPLIPAL1E140pp: lysophospholipase | 1 Acyl sn glycero 3 phosphoethanolamine n C140 + H2O -> sn Glycero 3 phosphoethanolamine + H + tetradecanoate n C140 | cytoplasm | 3.1.1.5 | (PF07_0005) or (PF07_0040) or (PF10_0379) or (PF14_0017) or (PF14_0737) or (PF14_0738) | -
PLIPA2E141pp: phospholipase A2 | H2O + phosphatidylethanolamine ditetradec 7 enoyl n C141 -> 1 Acyl sn glycero 3 phosphoethanolamine n C141 + H + tetradecenoate n C141 | cytoplasm | 3.1.1.4 | PFB0410c | -
LPLIPAL1E141pp: lysophospholipase | 1 Acyl sn glycero 3 phosphoethanolamine n C141 + H2O -> sn Glycero 3 phosphoethanolamine + H + tetradecenoate n C141 | cytoplasm | 3.1.1.5 | (PF07_0005) or (PF07_0040) or (PF10_0379) or (PF14_0017) or (PF14_0737) or (PF14_0738) | -
PLIPA2E160pp: phospholipase A2 | H2O + phosphatidylethanolamine dihexadecanoyl n C160 -> 1 Acyl sn glycero 3 phosphoethanolamine n C160 + H + Hexadecanoate n C160 | cytoplasm | 3.1.1.4 | PFB0410c | -
LPLIPAL1E160pp: lysophospholipase | 1 Acyl sn glycero 3 phosphoethanolamine n C160 + H2O -> sn Glycero 3 phosphoethanolamine + H + Hexadecanoate n C160 | cytoplasm | 3.1.1.5 | (PF07_0005) or (PF07_0040) or (PF10_0379) or (PF14_0017) or (PF14_0737) or (PF14_0738) | -
PLIPA2E161pp: phospholipase A2 | H2O + phosphatidylethanolamine dihexadec 9enoyl n C161 -> 1 Acyl sn glycero 3 phosphoethanolamine n C161 + H + Hexadecenoate n C161 | cytoplasm | 3.1.1.4 | PFB0410c | -
LPLIPAL1E161pp: lysophospholipase | 1 Acyl sn glycero 3 phosphoethanolamine n C161 + H2O -> sn Glycero 3 phosphoethanolamine + H + Hexadecenoate n C161 | cytoplasm | 3.1.1.5 | (PF07_0005) or (PF07_0040) or (PF10_0379) or (PF14_0017) or (PF14_0737) or (PF14_0738) | -
PLIPA2E180pp: phospholipase A2 | H2O + phosphatidylethanolamine dioctadecanoyl n C180 -> 1 Acyl sn glycero 3 phosphoethanolamine n C180 + H + octadecanoate n C180 | cytoplasm | 3.1.1.4 | PFB0410c | -
LPLIPAL1E180pp: lysophospholipase | 1 Acyl sn glycero 3 phosphoethanolamine n C180 + H2O -> sn Glycero 3 phosphoethanolamine + H + octadecanoate n C180 | cytoplasm | 3.1.1.5 | (PF07_0005) or (PF07_0040) or (PF10_0379) or (PF14_0017) or (PF14_0737) or (PF14_0738) | -
PLIPA2E181pp: phospholipase A2 | H2O + phosphatidylethanolamine dioctadec 11 enoyl n C181 -> 1 Acyl sn glycero 3 phosphoethanolamine n C181 + H + octadecenoate n C181 | cytoplasm | 3.1.1.4 | PFB0410c | -
LPLIPAL1E181pp: lysophospholipase | 1 Acyl sn glycero 3 phosphoethanolamine n C181 + H2O -> sn Glycero 3 phosphoethanolamine + H + octadecenoate n C181 | cytoplasm | 3.1.1.5 | (PF07_0005) or (PF07_0040) or (PF10_0379) or (PF14_0017) or (PF14_0737) or (PF14_0738) | -
PLIPA2G120pp: phospholipase A2 | H2O + Phosphatidylglycerol didodecanoyl n C120 -> 1 Acyl sn glycero 3 phosphoglycerol n C120 + Dodecanoate n C120 + H | cytoplasm | 3.1.1.4 | PFB0410c | -
LPLIPAL1G120pp: lysophospholipase | 1 Acyl sn glycero 3 phosphoglycerol n C120 + H2O -> Dodecanoate n C120 + Glycerophosphoglycerol + H | cytoplasm | 3.1.1.5 | (PF07_0005) or (PF07_0040) or (PF10_0379) or (PF14_0017) or (PF14_0737) or (PF14_0738) | -
PLIPA2G140pp: phospholipase A2 | H2O + Phosphatidylglycerol ditetradecanoyl n C140 -> 1 Acyl sn glycero 3 phosphoglycerol n C140 + H + tetradecanoate n C140 | cytoplasm | 3.1.1.4 | PFB0410c | -
LPLIPAL1G140pp: lysophospholipase | 1 Acyl sn glycero 3 phosphoglycerol n C140 + H2O -> Glycerophosphoglycerol + H + tetradecanoate n C140 | cytoplasm | 3.1.1.5 | (PF07_0005) or (PF07_0040) or (PF10_0379) or (PF14_0017) or (PF14_0737) or (PF14_0738) | -
PLIPA2G141pp: phospholipase A2 | H2O + Phosphatidylglycerol ditetradec 7 enoyl n C141 -> 1 Acyl sn glycero 3 phosphoglycerol n C141 + H + tetradecenoate n C141 | cytoplasm | 3.1.1.4 | PFB0410c | -
LPLIPAL1G141pp: lysophospholipase | 1 Acyl sn glycero 3 phosphoglycerol n C141 + H2O -> Glycerophosphoglycerol + H + tetradecenoate n C141 | cytoplasm | 3.1.1.5 | (PF07_0005) or (PF07_0040) or (PF10_0379) or (PF14_0017) or (PF14_0737) or (PF14_0738) | -
PLIPA2G160pp: phospholipase A2 | H2O + Phosphatidylglycerol dihexadecanoyl n C160 -> 1 Acyl sn glycero 3 phosphoglycerol n C160 + H + Hexadecanoate n C160 | cytoplasm | 3.1.1.4 | PFB0410c | -
LPLIPAL1G160pp: lysophospholipase | 1 Acyl sn glycero 3 phosphoglycerol n C160 + H2O -> Glycerophosphoglycerol + H + Hexadecanoate n C160 | cytoplasm | 3.1.1.5 | (PF07_0005) or (PF07_0040) or (PF10_0379) or (PF14_0017) or (PF14_0737) or (PF14_0738) | -
PLIPA2G161pp: phospholipase A2 | H2O + Phosphatidylglycerol dihexadec 9 enoyl n C161 -> 1 Acyl sn glycero 3 phosphoglycerol n C161 + H + Hexadecenoate n C161 | cytoplasm | 3.1.1.4 | PFB0410c | -
LPLIPAL1G161pp: lysophospholipase | 1 Acyl sn glycero 3 phosphoglycerol n C161 + H2O -> Glycerophosphoglycerol + H + Hexadecenoate n C161 | cytoplasm | 3.1.1.5 | (PF07_0005) or (PF07_0040) or (PF10_0379) or (PF14_0017) or (PF14_0737) or (PF14_0738) | -
PLIPA2G180pp: phospholipase A2 | H2O + Phosphatidylglycerol dioctadecanoyl n C180 -> 1 Acyl sn glycero 3 phosphoglycerol n C180 + H + octadecanoate n C180 | cytoplasm | 3.1.1.4 | PFB0410c | -
LPLIPAL1G180pp: lysophospholipase | 1 Acyl sn glycero 3 phosphoglycerol n C180 + H2O -> Glycerophosphoglycerol + H + octadecanoate n C180 | cytoplasm | 3.1.1.5 | (PF07_0005) or (PF07_0040) or (PF10_0379) or (PF14_0017) or (PF14_0737) or (PF14_0738) | -
PLIPA2G181pp: phospholipase A2 | H2O + Phosphatidylglycerol dioctadec 11 enoyl n C181 -> 1 Acyl sn glycero 3 phosphoglycerol n C181 + H + octadecenoate n C181 | cytoplasm | 3.1.1.4 | PFB0410c | -
LPLIPAL1G181pp: lysophospholipase | 1 Acyl sn glycero 3 phosphoglycerol n C181 + H2O -> Glycerophosphoglycerol + H + octadecenoate n C181 | cytoplasm | 3.1.1.5 | (PF07_0005) or (PF07_0040) or (PF10_0379) or (PF14_0017) or (PF14_0737) or (PF14_0738) | -
DESAT14: stearoyl-CoA 9-desaturase | H + Nicotinamide adenine dinucleotide phosphate reduced + O2 + Tetradecanoyl CoA n C140CoA -> 2 H2O + NADP+ + Tetradecenoyl CoA n C141CoA | cytoplasm | 1.14.19.1 | PFE0555w | -
DESAT16: stearoyl-CoA 9-desaturase | H + Nicotinamide adenine dinucleotide phosphate reduced + O2 + Palmitoyl CoA n C160CoA -> 2 H2O + Hexadecenoyl CoA n C161CoA + NADP+ | cytoplasm | 1.14.19.1 | PFE0555w | -
DESAT18: stearoyl-CoA 9-desaturase | H + Nicotinamide adenine dinucleotide phosphate reduced + O2 + Stearoyl CoA n C180CoA -> 2 H2O + NADP+ + Octadecenoyl CoA n C181CoA | cytoplasm | 1.14.19.1 | PFE0555w | -
DESAT18_2: stearoyl-CoA 9-desaturase | H + Nicotinamide adenine dinucleotide phosphate reduced + O2 + Octadecenoyl CoA n C181CoA -> 2 H2O + NADP+ + Octadecynoyl CoA n C182CoA | cytoplasm | 1.14.19.1 | PFE0555w | -
LCAT1e: phosphatidylcholine-sterol O-acyltransferase | holesterol + Phosphatidylcholine -> lysophosphatidylcholine + cholesterol_ester | cytoplasm | 2.3.1.43 | PFF1420w | -
LPLIPAL2ATE120: lysophospholipase | 2 Acyl sn glycero 3 phosphoethanolamine n C120 + Phosphatidylglycerol didodecanoyl n C120 -> acyl phosphatidylglycerol n C120 + sn Glycero 3 phosphoethanolamine | cytoplasm | 3.1.1.5 | (PF07_0005) or (PF07_0040) or (PF10_0379) or (PF14_0017) or (PF14_0737) or (PF14_0738) | -
LPLIPAL2ATE140: lysophospholipase | 2 Acyl sn glycero 3 phosphoethanolamine n C140 + Phosphatidylglycerol ditetradecanoyl n C140 -> acyl phosphatidylglycerol n C140 + sn Glycero 3 phosphoethanolamine | cytoplasm | 3.1.1.5 | (PF07_0005) or (PF07_0040) or (PF10_0379) or (PF14_0017) or (PF14_0737) or (PF14_0738) | -
LPLIPAL2ATE141: lysophospholipase | 2 Acyl sn glycero 3 phosphoethanolamine n C141 + Phosphatidylglycerol ditetradec 7 enoyl n C141 -> acyl phosphatidylglycerol n C141 + sn Glycero 3 phosphoethanolamine | cytoplasm | 3.1.1.5 | (PF07_0005) or (PF07_0040) or (PF10_0379) or (PF14_0017) or (PF14_0737) or (PF14_0738) | -
LPLIPAL2ATE160: lysophospholipase | 2 Acyl sn glycero 3 phosphoethanolamine n C160 + Phosphatidylglycerol dihexadecanoyl n C160 -> acyl phosphatidylglycerol n C160 + sn Glycero 3 phosphoethanolamine | cytoplasm | 3.1.1.5 | (PF07_0005) or (PF07_0040) or (PF10_0379) or (PF14_0017) or (PF14_0737) or (PF14_0738) | -
LPLIPAL2ATE161: lysophospholipase | 2 Acyl sn glycero 3 phosphoethanolamine n C161 + Phosphatidylglycerol dihexadec 9 enoyl n C161 -> acyl phosphatidylglycerol n C161 + sn Glycero 3 phosphoethanolamine | cytoplasm | 3.1.1.5 | (PF07_0005) or (PF07_0040) or (PF10_0379) or (PF14_0017) or (PF14_0737) or (PF14_0738) | -
LPLIPAL2ATE180: lysophospholipase | 2 Acyl sn glycero 3 phosphoethanolamine n C180 + Phosphatidylglycerol dioctadecanoyl n C180 -> acyl phosphatidylglycerol n C180 + sn Glycero 3 phosphoethanolamine | cytoplasm | 3.1.1.5 | (PF07_0005) or (PF07_0040) or (PF10_0379) or (PF14_0017) or (PF14_0737) or (PF14_0738) | -
LPLIPAL2ATE181: lysophospholipase | 2 Acyl sn glycero 3 phosphoethanolamine n C181 + Phosphatidylglycerol dioctadec 11 enoyl n C181 -> acyl phosphatidylglycerol n C181 + sn Glycero 3 phosphoethanolamine | cytoplasm | 3.1.1.5 | (PF07_0005) or (PF07_0040) or (PF10_0379) or (PF14_0017) or (PF14_0737) or (PF14_0738) | -
LPLIPAL2ATG120: lysophospholipase | 2 Acyl sn glycero 3 phosphoglycerol n C120 + Phosphatidylglycerol didodecanoyl n C120 -> acyl phosphatidylglycerol n C120 + Glycerophosphoglycerol | cytoplasm | 3.1.1.5 | (PF07_0005) or (PF07_0040) or (PF10_0379) or (PF14_0017) or (PF14_0737) or (PF14_0738) | -
LPLIPAL2ATG140: lysophospholipase | 2 Acyl sn glycero 3 phosphoglycerol n C140 + Phosphatidylglycerol ditetradecanoyl n C140 -> acyl phosphatidylglycerol n C140 + Glycerophosphoglycerol | cytoplasm | 3.1.1.5 | (PF07_0005) or (PF07_0040) or (PF10_0379) or (PF14_0017) or (PF14_0737) or (PF14_0738) | -
LPLIPAL2ATG141: lysophospholipase | 2 Acyl sn glycero 3 phosphoglycerol n C141 + Phosphatidylglycerol ditetradec 7 enoyl n C141 -> acyl phosphatidylglycerol n C141 + Glycerophosphoglycerol | cytoplasm | 3.1.1.5 | (PF07_0005) or (PF07_0040) or (PF10_0379) or (PF14_0017) or (PF14_0737) or (PF14_0738) | -
LPLIPAL2ATG160: lysophospholipase | 2 Acyl sn glycero 3 phosphoglycerol n C160 + Phosphatidylglycerol dihexadecanoyl n C160 -> acyl phosphatidylglycerol n C160 + Glycerophosphoglycerol | cytoplasm | 3.1.1.5 | (PF07_0005) or (PF07_0040) or (PF10_0379) or (PF14_0017) or (PF14_0737) or (PF14_0738) | -
LPLIPAL2ATG161: lysophospholipase | 2 Acyl sn glycero 3 phosphoglycerol n C161 + Phosphatidylglycerol dihexadec 9 enoyl n C161 -> acyl phosphatidylglycerol n C161 + Glycerophosphoglycerol | cytoplasm | 3.1.1.5 | (PF07_0005) or (PF07_0040) or (PF10_0379) or (PF14_0017) or (PF14_0737) or (PF14_0738) | -
LPLIPAL2ATG180: lysophospholipase | 2 Acyl sn glycero 3 phosphoglycerol n C180 + Phosphatidylglycerol dioctadecanoyl n C180 -> acyl phosphatidylglycerol n C180 + Glycerophosphoglycerol | cytoplasm | 3.1.1.5 | (PF07_0005) or (PF07_0040) or (PF10_0379) or (PF14_0017) or (PF14_0737) or (PF14_0738) | -
LPLIPAL2ATG181: Lysophospholipase L2 (acyltransferase, 2-acyl-glycerophosphoglycerol, n-C18:1) | 2 Acyl sn glycero 3 phosphoglycerol n C181 + Phosphatidylglycerol dioctadec 11 enoyl n C181 -> acyl phosphatidylglycerol n C181 + Glycerophosphoglycerol | cytoplasm | - | (PF07_0005) or (PF07_0040) or (PF10_0379) or (PF14_0017) or (PF14_0737) or (PF14_0738) | -
FACOAL100t2pp[ap] | ATP + Coenzyme_A + Decanoate n C100 -> AMP + Decanoyl CoA n C100CoA + Diphosphate | apicoplast | 6.2.1.3 | (MAL13P1_485) or (PF07_0129) or (PF14_0751) or (PF14_0761) or (PFB0685c) or (PFB0695c) or (PFC0050c) or (PFD0085c) or (PFE1250w) or (PFF0945c) or (PFL1880w) or (PFL2570w) or (PFL0035c) | -
FACOAL120t2pp[ap] | ATP + Coenzyme_A + Dodecanoate n C120 -> AMP + Dodecanoyl CoA n C120CoA + Diphosphate | apicoplast | 6.2.1.3 | (MAL13P1_485) or (PF07_0129) or (PF14_0751) or (PF14_0761) or (PFB0685c) or (PFB0695c) or (PFC0050c) or (PFD0085c) or (PFE1250w) or (PFF0945c) or (PFL1880w) or (PFL2570w) or (PFL0035c) | -
FACOAL140t2pp[ap] | ATP + Coenzyme_A + tetradecanoate n C140 -> AMP + Diphosphate + Tetradecanoyl CoA n C140CoA | apicoplast | 6.2.1.3 | (MAL13P1_485) or (PF07_0129) or (PF14_0751) or (PF14_0761) or (PFB0685c) or (PFB0695c) or (PFC0050c) or (PFD0085c) or (PFE1250w) or (PFF0945c) or (PFL1880w) or (PFL2570w) or (PFL0035c) | -
FACOAL141t2pp[ap] | ATP + Coenzyme_A + tetradecenoate n C141 -> AMP + Diphosphate + Tetradecenoyl CoA n C141CoA | apicoplast | 6.2.1.3 | (MAL13P1_485) or (PF07_0129) or (PF14_0751) or (PF14_0761) or (PFB0685c) or (PFB0695c) or (PFC0050c) or (PFD0085c) or (PFE1250w) or (PFF0945c) or (PFL1880w) or (PFL2570w) or (PFL0035c) | -
FACOAL160t2pp[ap] | ATP + Coenzyme_A + Hexadecanoate n C160 -> AMP + Palmitoyl CoA n C160CoA + Diphosphate | apicoplast | 6.2.1.3 | (MAL13P1_485) or (PF07_0129) or (PF14_0751) or (PF14_0761) or (PFB0685c) or (PFB0695c) or (PFC0050c) or (PFD0085c) or (PFE1250w) or (PFF0945c) or (PFL1880w) or (PFL2570w) or (PFL0035c) | -
FACOAL161t2pp[ap] | ATP + Coenzyme_A + Hexadecenoate n C161 -> AMP + Hexadecenoyl CoA n C161CoA + Diphosphate | apicoplast | 6.2.1.3 | (MAL13P1_485) or (PF07_0129) or (PF14_0751) or (PF14_0761) or (PFB0685c) or (PFB0695c) or (PFC0050c) or (PFD0085c) or (PFE1250w) or (PFF0945c) or (PFL1880w) or (PFL2570w) or (PFL0035c) | -
FACOAL180t2pp[ap] | ATP + Coenzyme_A + octadecanoate n C180 -> AMP + Diphosphate + Stearoyl CoA n C180CoA | apicoplast | 6.2.1.3 | (MAL13P1_485) or (PF07_0129) or (PF14_0751) or (PF14_0761) or (PFB0685c) or (PFB0695c) or (PFC0050c) or (PFD0085c) or (PFE1250w) or (PFF0945c) or (PFL1880w) or (PFL2570w) or (PFL0035c) | -
FACOAL181t2pp[ap] | ATP + Coenzyme_A + octadecenoate n C181 -> AMP + Octadecenoyl CoA n C181CoA + Diphosphate | apicoplast | 6.2.1.3 | (MAL13P1_485) or (PF07_0129) or (PF14_0751) or (PF14_0761) or (PFB0685c) or (PFB0695c) or (PFC0050c) or (PFD0085c) or (PFE1250w) or (PFF0945c) or (PFL1880w) or (PFL2570w) or (PFL0035c) | -
FACOAL60t2pp[ap] | ATP + Coenzyme_A + Hexanoate n C60 -> AMP + Hexanoyl CoA n C60CoA + Diphosphate | apicoplast | 6.2.1.3 | (MAL13P1_485) or (PF07_0129) or (PF14_0751) or (PF14_0761) or (PFB0685c) or (PFB0695c) or (PFC0050c) or (PFD0085c) or (PFE1250w) or (PFF0945c) or (PFL1880w) or (PFL2570w) or (PFL0035c) | -
FACOAL80t2pp[ap] | ATP + Coenzyme_A + octanoate n C80 -> AMP + Octanoyl CoA n C80CoA + Diphosphate | apicoplast | 6.2.1.3 | (MAL13P1_485) or (PF07_0129) or (PF14_0751) or (PF14_0761) or (PFB0685c) or (PFB0695c) or (PFC0050c) or (PFD0085c) or (PFE1250w) or (PFF0945c) or (PFL1880w) or (PFL2570w) or (PFL0035c) | -
G3PD1ir: Glycerol 3 phosphate dehydrogenase  NAD | Dihydroxyacetone_phosphate + H + Nicotinamide adenine dinucleotide reduced -> Glycerol 3 phosphate + NAD+ | cytoplasm | 1.1.1.8 | (PFL0780w) or (PF11_0157) | -

Genes: PF11_0157, PF14_0421, PF13_0100, PFL0620c, PF14_0681, PFI1485c, PF07_0005, PF07_0040, PF10_0379, PF14_0017, PF14_0737, PF14_0738, PF10_0132, PFB0410c, PFE0555w, PFF1420w, MAL13P1_485, PF07_0129, PF14_0751, PF14_0761, PFB0685c, PFB0695c, PFC0050c, PFD0085c, PFE1250w, PFF0945c, PFL1880w, PFL2570w, PFL0035c, PFL0780w